Curated chemical-gene interactions, Comparative Toxicogenomics Database
Organism: Rattus norvegicus

The compound results in increased activity of protein:
- Htr1a (PMID 27114535)

The compound binds to protein:
- Htr1b (PMID 11888550)

Effects on cell and tissue processes:
- the compound results in increased negative regulation of action potential, in Dorsal Raphe Nucleus, Serotonergic Neurons (PMID 27114535)
- the compound results in increased positive regulation of membrane hyperpolarization, in Dorsal Raphe Nucleus, Serotonergic Neurons (PMID 27114535)
- [the compound results in increased serotonin receptor signaling pathway] which results in increased positive regulation of monoatomic ion transmembrane transport, in Dorsal Raphe Nucleus, Serotonergic Neurons (PMID 27114535)
- the compound results in increased serotonin receptor signaling pathway, in Dorsal Raphe Nucleus, Serotonergic Neurons (PMID 27114535)

Compound: 5-carboxamidotryptamine (MeSH C047087)
